Transcriptomics-based analysis of neurotoxic and reproductive effects in turbot (Scophthalmus maximus) after exposure to tris (2-chloroethyl) phosphate (TCEP)
Transcriptomics-based analysis of neurotoxic and reproductive effects in turbot (Scophthalmus maximus) after exposure to tris (2-chloroethyl) phosphate (TCEP). Xiaoqian Zhou, et al. BMC Genomics. 2025;26(NA). PMC11734547, F6

Expression changes of genes related to GnRH signaling pathway of turbot upon TCEP exposure

Automatic matches of the figure's words to Homo sapiens gene names (unchecked): GNRHR, CAT, EGFR, ITPR2, CDC42, GRB2
